MNXR169914: reaction in the MetaNetX namespace

Reaction: H(+) + 3-phenylpyruvate + NADPH = NADP(+) + 3-phenyllactate
Mass and charge balanced.
Compounds:
- H(+) (MNXM1; mnx:PROTON), H, charge 1, SMILES [H+]
- 3-phenylpyruvate (MNXM730221; chebi:18005), C9H7O3, charge -1, SMILES O=C([O-])C(=O)CC1=CC=CC=C1
- NADPH (MNXM738702; chebi:57783), C21H26N7O17P3, charge -4, SMILES NC(=O)C1=CN([C@@H]2O[C@H](COP(=O)([O-])OP(=O)([O-])OC[C@H]3O[C@@H](N4C=NC5=C4N=CN=C5N)[C@H](OP(=O)([O-])[O-])[C@@H]3O)[C@@H](O)[C@H]2O)C=CC1
- NADP(+) (MNXM5; chebi:58349), C21H25N7O17P3, charge -3, SMILES NC(=O)C1=CC=C[N+]([C@@H]2O[C@H](COP(=O)([O-])OP(=O)([O-])OC[C@H]3O[C@@H](N4C=NC5=C4N=CN=C5N)[C@H](OP(=O)([O-])[O-])[C@@H]3O)[C@@H](O)[C@H]2O)=C1
- 3-phenyllactate (MNXM726664; chebi:8100), C9H9O3, charge -1, SMILES O=C([O-])C(O)CC1=CC=CC=C1

The same reaction in each source database:
- Rhea 52692: 3-phenyllactate + NADP(+) = 3-phenylpyruvate + NADPH + H(+)
